MNXR188137: Glutamine phosphoribosyldiphosphate amidotransferase

Reaction: 5-phospho-alpha-D-ribose 1-diphosphate (MNXM1104453) + L-glutamine (MNXM37) + H2O (WATER) = diphosphate (MNXM11) + 5-phospho-beta-D-ribosylamine (MNXM1363982) + L-glutamate (MNXM741173)
Mass and charge balanced.
Compounds:
- 5-phospho-alpha-D-ribose 1-diphosphate (MNXM1104453; chebi:58017), C5H8O14P3, charge -5, SMILES O=P([O-])([O-])OC[C@H]1O[C@H](OP(=O)([O-])OP(=O)([O-])[O-])[C@H](O)[C@@H]1O
- L-glutamine (MNXM37; chebi:58359), C5H10N2O3, charge 0, SMILES NC(=O)CC[C@H]([NH3+])C(=O)[O-]
- H2O (WATER; mnx:WATER), H2O, charge 0, SMILES [H]O[H]
- diphosphate (MNXM11; chebi:33019), HO7P2, charge -3, SMILES [H]OP(=O)([O-])OP(=O)([O-])[O-]
- 5-phospho-beta-D-ribosylamine (MNXM1363982; chebi:58681), C5H11NO7P, charge -1, SMILES [NH3+][C@@H]1O[C@H](COP(=O)([O-])[O-])[C@@H](O)[C@H]1O
- L-glutamate (MNXM741173; chebi:29985), C5H8NO4, charge -1, SMILES [NH3+][C@@H](CCC(=O)[O-])C(=O)[O-]
EC numbers: 2.4.2.14 (amidophosphoribosyltransferase)

The same reaction in each source database:
- BiGG GLUPRT (Glutamine phosphoribosyldiphosphate amidotransferase): L-Glutamate + Diphosphate + 5-Phospho-beta-D-ribosylamine = L-Glutamine + H2O H2O + 5-Phospho-alpha-D-ribose 1-diphosphate
- BiGG PRDPARh (5-phosphoribosylamine:diphosphate phospho-alpha-D-ribosyltransferase, chloroplast): L-Glutamate + 2 H+ + Diphosphate + 5-Phospho-beta-D-ribosylamine = L-Glutamine + H2O H2O + 5-Phospho-alpha-D-ribose 1-diphosphate
- KEGG R01072 (5-phosphoribosylamine:diphosphate phospho-alpha-D-ribosyltransferase (glutamate-amidating)): 5-Phosphoribosylamine + Diphosphate + L-Glutamate <=> L-Glutamine + 5-Phospho-alpha-D-ribose 1-diphosphate + H2O
- MetaCyc PRPPAMIDOTRANS-RXN: 5-phospho-beta-D-ribosylamine + diphosphate + L-glutamate <=> 5-phospho-alpha-D-ribose 1-diphosphate + L-glutamine + H2O
- Rhea 14905: 5-phospho-beta-D-ribosylamine + L-glutamate + diphosphate = 5-phospho-alpha-D-ribose 1-diphosphate + L-glutamine + H2O
- SABIO-RK 114: L-Glutamate + Diphosphate + 5-Phospho-beta-D-ribosylamine = H2O + L-Glutamine + 5-Phospho-alpha-D-ribose 1-diphosphate
- ModelSEED rxn00790 (5-phosphoribosylamine:diphosphate phospho-alpha-D-ribosyltransferase (glutamate-amidating); (glutamate-amidating); 5'-phosphoribosylpyrophosphate amidotransferase; 5-Phosphoribosylamine:pyrophosphate phosphoribosyltransferase; 5-phospho-beta-D-ribosylamine:diphosphate phospho-alpha-D-ribosyltransferase (glutamate-amidating); 5-phosphoribosyl-1-pyrophosphate amidotransferase; 5-phosphororibosyl-1-pyrophosphate amidotransferase; Glutamine phosphoribosylpyrophosphate amidotransferase; Phosphoribosyldiphosphate 5-amidotransferase; R01072; alpha-5-phosphoribosyl-1-pyrophosphate amidotransferase; amidophosphoribosyltransferase; glutamine 5-phosphoribosylpyrophosphate amidotransferase; glutamine phosphoribosyldiphosphate amidotransferase; glutamine ribosylpyrophosphate 5-phosphate amidotransferase; glutaminephosphoribosyldiphosphateamidotransferase; phosphoribose pyrophosphate amidotransferase; phosphoribosyl pyrophosphate amidotransferase; phosphoribosyldiphosphate 5-amidotransferase; phosphoribosyldiphosphate amidotransferase; phosphoribosylpyrophosphate glutamyl amidotransferase): PPi + L-Glutamate + H+ + 5-Phosphoribosylamine = H2O + L-Glutamine + PRPP
- ModelSEED rxn28100 (glutamine ribosylpyrophosphate 5-phosphate amidotransferase; (glutamate-amidating); 5'-phosphoribosylpyrophosphate amidotransferase; 5-Phosphoribosylamine:pyrophosphate phosphoribosyltransferase; 5-phospho-beta-D-ribosylamine:diphosphate phospho-alpha-D-ribosyltransferase (glutamate-amidating); 5-phosphoribosyl-1-pyrophosphate amidotransferase; 5-phosphoribosylamine:diphosphate phospho-alpha-D-ribosyltransferase (glutamate-amidating); 5-phosphororibosyl-1-pyrophosphate amidotransferase; Glutamine phosphoribosylpyrophosphate amidotransferase; PRPPAMIDOTRANS-RXN.d; Phosphoribosyldiphosphate 5-amidotransferase; alpha-5-phosphoribosyl-1-pyrophosphate amidotransferase; amidophosphoribosyltransferase; glutamine 5-phosphoribosylpyrophosphate amidotransferase; glutamine phosphoribosyldiphosphate amidotransferase; glutaminephosphoribosyldiphosphateamidotransferase; phosphoribose pyrophosphate amidotransferase; phosphoribosyl pyrophosphate amidotransferase; phosphoribosyldiphosphate 5-amidotransferase; phosphoribosyldiphosphate amidotransferase; phosphoribosylpyrophosphate glutamyl amidotransferase): PPi + L-Glutamate + H+ + 5-Phosphoribosylamine = H2O + L-Glutamine + PRPP
- ModelSEED rxn34051 (Amidophosphoribosyl Transferase; JM_Cre_482): H2O + PRPP + Glutamine = PPi + L-Glutamate + H+ + 5-Phosphoribosylamine
- VMH GLUPRT: Water + L-glutamine + 5-Phospho-alpha-D-ribose 1-diphosphate => L-glutamate + Diphosphate + 5-Phospho-beta-D-ribosylamine
